MNXR161341: Phospholipid: diacylglycerol acyltransferase (16:1(9Z)/20:5(5Z,8Z,11Z,14Z,17Z)/16:0)

Reaction: 1,2-Diacyl-sn-glycerol(16:1(9Z)/20:5(5Z,8Z,11Z,14Z,17Z)) (MNXM1091529) + Phosphatidylcholine(16:0/16:0) (MNXM1093717) = 1-16:0-2-lysophosphatidylcholine (MNXM1091649) + Triacylglycerol (16:1(9Z)/20:5(5Z,8Z,11Z,14Z,17Z)/16:0) (MNXM1094202)
Not balanced or not checked.
Compounds:
- 1,2-Diacyl-sn-glycerol(16:1(9Z)/20:5(5Z,8Z,11Z,14Z,17Z)) (MNXM1091529; biggM:12dgr1619Z205n3)
- Phosphatidylcholine(16:0/16:0) (MNXM1093717; biggM:pc160)
- 1-16:0-2-lysophosphatidylcholine (MNXM1091649; biggM:1agpc160)
- Triacylglycerol (16:1(9Z)/20:5(5Z,8Z,11Z,14Z,17Z)/16:0) (MNXM1094202; biggM:tag1619Z205n3160)

The same reaction in each source database:
- BiGG PLDAGAT_HDE_EPA_PALM_PC_2_c (Phospholipid: diacylglycerol acyltransferase (16:1(9Z)/20:5(5Z,8Z,11Z,14Z,17Z)/16:0)): 1-16:0-2-lysophosphatidylcholine + Triacylglycerol (16:1(9Z)/20:5(5Z,8Z,11Z,14Z,17Z)/16:0) = 1,2-Diacyl-sn-glycerol(16:1(9Z)/20:5(5Z,8Z,11Z,14Z,17Z)) + Phosphatidylcholine(16:0/16:0)
